Reaction: Leukotriene A5 + H(+) + H2O = leukotriene B5
Mass and charge balanced.
Compounds:
- Leukotriene A5 (MNXM163421; biggM:CE7079), C20H27O3, charge -1, SMILES CC/C=C/C/C=C\C/C=C\C=C\C=C\[C@@H]1O[C@H]1CCCC(=O)[O-]
- H(+) (MNXM1; mnx:PROTON), H, charge 1, SMILES [H+]
- H2O (WATER; mnx:WATER), H2O, charge 0, SMILES [H]O[H]
- leukotriene B5 (MNXM59982; chebi:88493), C20H30O4, charge 0, SMILES CC/C=C\C/C=C\C[C@@H](O)/C=C/C=C/C=C\[C@@H](O)CCCC(=O)O

The same reaction in each source database:
- BiGG: Leukotriene B5 = H2O H2O + Leukotriene A5
- VMH: Water + leukotriene A5 => leukotriene B5

Names: Leukotriene-A4 Hydrolase

Source identifiers: BiGG RE3491C, VMH RE3491C
MetaNetX MNXR103925
